An enzyme

[Reaction]
* cis-1,2-dihydrobenzene-1,2-diol + NAD+ = catechol + NADH + H+

[Reactions in KEGG]
* Toluene-cis-dihydrodiol + NAD+ <=> 2,3-Dihydroxytoluene + NADH + H+ (R04088)
* Styrene-cis-2,3-dihydrodiol + NAD+ <=> 3-Vinylcatechol + NADH + H+ (R05354)
* 1,2-Dihydrophthalic acid + NAD+ <=> Phthalate + NADH + H+ (R07703)
* cis-1,2-Dihydrobenzene-1,2-diol + NAD+ <=> Catechol + NADH + H+ (R00812)

[Substrates]
* cis-1,2-dihydrobenzene-1,2-diol; NAD+

[Products]
* catechol; NADH; H+

[Pathways]
* Chlorocyclohexane and chlorobenzene degradation (map00361)
* Benzoate degradation (map00362)
* Toluene degradation (map00623)
* Polycyclic aromatic hydrocarbon degradation (map00624)
* Styrene degradation (map00643)
* Metabolic pathways (map01100)
* Microbial metabolism in diverse environments (map01120)

The enzyme described above: cis-1,2-dihydrobenzene-1,2-diol dehydrogenase
EC 1.3.1.19
Class: Oxidoreductases > Acting on the CH-CH group of donors > With NAD+ or NADP+ as acceptor
Systematic name: cis-1,2-dihydrobenzene-1,2-diol:NAD+ oxidoreductase
Also called: cis-benzene glycol dehydrogenase; cis-1,2-dihydrocyclohexa-3,5-diene (nicotinamide adenine dinucleotide) oxidoreductase

[Orthologs]
* cis-1,2-dihydrobenzene-1,2-diol/chlorobenzene dihydrodiol dehydrogenase (todD, tcbB, K16269)

[History]
* EC 1.3.1.19 created 1972

[References]
* Axcell BC and Geary PJ. The metabolism of benzene by bacteria. Purification and some properties of the enzyme cis-1,2-dihydroxycyclohexa-3,5-diene (nicotinamide adenine dinucleotide) oxidoreductase (cis-benzene glycol dehydrogenase). Biochem J 136:927-34 (1973) PMID:4362337
* Gibson DT et al. Oxidative degradation of aromatic hydrocarbons by microorganisms. I. Enzymatic formation of catechol from benzene. Biochemistry 7:2653-62 (1968) PMID:4298226
